# ARIH1
Type: protein
Organism: Homo sapiens
Identifier: Q9Y4X5
Protein name: E3 ubiquitin-protein ligase ARIH1

Curated causal relations that act on it:
- CUL1 (Cullin-1) up-regulates the activity of ARIH1 by binding.
  Evidence (PMID 24076655; Homo sapiens, HEK-293 cell): Here, we provide evidence that Ariadne RBR E3 ubiquitin ligases such as TRIAD1 and HHARI can bind and be activated by CRL complexes. Whereas TRIAD1 specifically associates with CUL5–RBX2, HHARI is more promiscuous towards cullin types and associates with RBX1-associated cullins 1, 2, 3, and 4A. Interestingly, both TRIAD1 and HHARI show a strong preference for binding the neddylated form of the cullin. Our data suggest a novel function of NEDD8 in directing specific CRLs to Ariadne RBR ligases, which in turn exert influence on the levels of their cognate neddylated cullin.
- CUL2 (Cullin-2) up-regulates the activity of ARIH1 by binding.
  Evidence (PMID 24076655; Homo sapiens, HEK-293 cell): Here, we provide evidence that Ariadne RBR E3 ubiquitin ligases such as TRIAD1 and HHARI can bind and be activated by CRL complexes. Whereas TRIAD1 specifically associates with CUL5–RBX2, HHARI is more promiscuous towards cullin types and associates with RBX1-associated cullins 1, 2, 3, and 4A. Interestingly, both TRIAD1 and HHARI show a strong preference for binding the neddylated form of the cullin. Our data suggest a novel function of NEDD8 in directing specific CRLs to Ariadne RBR ligases, which in turn exert influence on the levels of their cognate neddylated cullin.
- CUL3 (Cullin-3) up-regulates the activity of ARIH1 by binding.
  Evidence (PMID 24076655; Homo sapiens, HEK-293 cell): Here, we provide evidence that Ariadne RBR E3 ubiquitin ligases such as TRIAD1 and HHARI can bind and be activated by CRL complexes. Whereas TRIAD1 specifically associates with CUL5–RBX2, HHARI is more promiscuous towards cullin types and associates with RBX1-associated cullins 1, 2, 3, and 4A. Interestingly, both TRIAD1 and HHARI show a strong preference for binding the neddylated form of the cullin. Our data suggest a novel function of NEDD8 in directing specific CRLs to Ariadne RBR ligases, which in turn exert influence on the levels of their cognate neddylated cullin.
- CUL4A (Cullin-4A) up-regulates the activity of ARIH1 by binding.
  Evidence (PMID 24076655; Homo sapiens, HEK-293 cell): Here, we provide evidence that Ariadne RBR E3 ubiquitin ligases such as TRIAD1 and HHARI can bind and be activated by CRL complexes. Whereas TRIAD1 specifically associates with CUL5–RBX2, HHARI is more promiscuous towards cullin types and associates with RBX1-associated cullins 1, 2, 3, and 4A. Interestingly, both TRIAD1 and HHARI show a strong preference for binding the neddylated form of the cullin. Our data suggest a novel function of NEDD8 in directing specific CRLs to Ariadne RBR ligases, which in turn exert influence on the levels of their cognate neddylated cullin.
- Ub:E2 (complex: E2 conjugating enzyme, Ubiquitin) up-regulates the activity of ARIH1 by ubiquitination.
  Evidence (PMID 34199813; Homo sapiens): The ubiquitination process is mediated sequentially by three classes of enzymes consisting of a Ub-activating enzyme E1, a Ub-conjugating enzyme E2, and a Ub ligase E3. Ub is first activated by E1 in an adenosine 5′-triphosphate (ATP)-dependent manner t